Class: enzyme

Ligands:
- compound 16 [PMID: 17585909] (inhibitor, inhibition; pIC50 6.7; rat; PMID 17585909)
- teglicar (inhibitor, inhibition; pIC50 6.6; rat; PMID 16615913)

Target: carnitine palmitoyltransferase 2
Family: Carnitine palmitoyltransferases
Genes: human CPT2; mouse Cpt2; rat Cpt2